Curated chemical-gene interactions, Comparative Toxicogenomics Database
Organism: Mus musculus

Interactions in context:
- the compound inhibits the reaction [Arsenic Trioxide results in increased expression of BAX protein] (PMID 33603344, 33846815, 35317438)
- the compound inhibits the reaction [Arsenic Trioxide results in decreased expression of BCL2 protein] (PMID 33603344, 33846815, 35317438)
- the compound inhibits the reaction [Arsenic Trioxide results in increased expression of and results in increased cleavage of CASP3 protein] (PMID 33846815)
- the compound inhibits the reaction [Arsenic Trioxide results in increased expression of CASP3 protein] (PMID 33603344, 35317438)
- the compound inhibits the reaction [Arsenic Trioxide results in decreased activity of CAT protein] (PMID 33603344, 33846815, 35317438)
- the compound inhibits the reaction [Arsenic Trioxide results in increased activity of GPT protein] (PMID 33846815)
- the compound inhibits the reaction [Arsenic Trioxide results in increased expression of IL1B mRNA] (PMID 33846815)
- the compound inhibits the reaction [Arsenic Trioxide results in increased expression of IL1B protein] (PMID 33603344, 33846815, 35317438)
- the compound inhibits the reaction [Arsenic Trioxide results in increased expression of IL6 mRNA] (PMID 33846815)
- the compound inhibits the reaction [Arsenic Trioxide results in increased expression of IL6 protein] (PMID 33603344, 33846815, 35317438)
- the compound inhibits the reaction [Arsenic Trioxide results in increased expression of KEAP1 protein] (PMID 33846815)
- the compound inhibits the reaction [Arsenic Trioxide results in decreased expression of NFE2L2 protein] (PMID 33603344, 33846815)
- the compound inhibits the reaction [Arsenic Trioxide results in increased phosphorylation of RELA protein] (PMID 35317438)
- the compound inhibits the reaction [Arsenic Trioxide results in increased expression of TLR4 protein] (PMID 33603344, 35317438)
- the compound inhibits the reaction [Arsenic Trioxide results in increased expression of TNF protein] (PMID 33603344, 33846815, 35317438)

Effects on cell and tissue processes:
- the compound inhibits the reaction [Arsenic Trioxide results in increased apoptotic process], in Kidney (PMID 35317438)
- the compound inhibits the reaction [Arsenic Trioxide results in increased apoptotic process], in Liver (PMID 33846815)
- the compound inhibits the reaction [Arsenic Trioxide results in increased creatine kinase activity], in Serum (PMID 33603344)
- the compound inhibits the reaction [Arsenic Trioxide results in increased detection of oxidative stress], in Kidney (PMID 35317438)
- the compound inhibits the reaction [Arsenic Trioxide results in increased detection of oxidative stress], in Serum (PMID 35317438)
- the compound inhibits the reaction [[Arsenic Trioxide results in increased detection of oxidative stress] which results in decreased abundance of Glutathione], in Kidney (PMID 35317438)
- the compound inhibits the reaction [[Arsenic Trioxide results in increased detection of oxidative stress] which results in decreased abundance of Glutathione], in Serum (PMID 35317438)
- the compound inhibits the reaction [[Arsenic Trioxide results in increased detection of oxidative stress] which results in increased abundance of Malondialdehyde], in Serum (PMID 33846815, 35317438)
- the compound inhibits the reaction [[Arsenic Trioxide results in increased detection of oxidative stress] which results in increased abundance of Malondialdehyde], in Kidney (PMID 35317438)
- the compound inhibits the reaction [Arsenic Trioxide results in decreased glutathione peroxidase activity], in Serum (PMID 33603344, 33846815)
- the compound inhibits the reaction [Arsenic Trioxide results in increased inflammatory response], in Liver (PMID 33846815)
- the compound inhibits the reaction [Arsenic Trioxide results in increased lactate dehydrogenase activity], in Serum (PMID 33603344)
- the compound inhibits the reaction [Arsenic Trioxide results in increased L-aspartate:2-oxoglutarate aminotransferase activity], in Serum (PMID 33846815)
- the compound inhibits the reaction [Arsenic Trioxide results in increased leukocyte migration involved in inflammatory response], in Kidney (PMID 35317438)
- the compound inhibits the reaction [[Arsenic Trioxide affects lipid catabolic process] which results in increased abundance of Malondialdehyde], in Serum (PMID 33603344)
- the compound inhibits the reaction [Arsenic Trioxide results in increased necrotic cell death], in Myocytes, Cardiac (PMID 33603344)
- the compound inhibits the reaction [Arsenic Trioxide results in increased necrotic cell death], in Kidney, Epithelial Cells (PMID 35317438)
- the compound inhibits the reaction [[Arsenic Trioxide affects reactive oxygen species metabolic process] which results in increased abundance of Reactive Oxygen Species], in Heart, Intracellular Space (PMID 33603344)
- the compound inhibits the reaction [[Arsenic Trioxide affects reactive oxygen species metabolic process] which results in increased abundance of Reactive Oxygen Species], in Kidney (PMID 35317438)
- the compound inhibits the reaction [[Arsenic Trioxide affects reactive oxygen species metabolic process] which results in increased abundance of Reactive Oxygen Species], in Liver (PMID 33846815)
- the compound inhibits the reaction [Arsenic Trioxide results in decreased superoxide dismutase activity], in Serum (PMID 33603344, 33846815, 35317438)
- the compound inhibits the reaction [Arsenic Trioxide results in decreased superoxide dismutase activity], in Kidney (PMID 35317438)

Compound: 18alpha,20beta-hydroxy-11-oxo-norolean-12-en-3beta-yl-2-O-beta-D-glucopyranurosyl-alpha-D-glucopyranosiduronate magnesium tetrahydrate (MeSH C521270)
